Pathway figure: Cellular degradation pathway of autophagy plays a fundamental role in immunity
Paper: Overview of Epstein–Barr-Virus-Associated Gastric Cancer Correlated with Prognostic Classification and Development of Therapeutic Options. Valli De Re, et al. Int J Mol Sci. 2020 Dec;21(24):9400. PMC7764600, F3
Text mining of the figure suggests these Homo sapiens genes: TLR4, MTOR, TLR9

Caption: The cellular degradation pathway of autophagy plays a fundamental role in immunity. Environmental perturbations (endoplasmic reticulum (ER) stress, hypoxia) as well as chemotherapy and radiation, by inducing DNA damage and cellular stress, inhibit AKT/mammalian target of rapamycin (mTOR) and activate autophagy. The autophagy machinery interfaces with most immune signaling molecules involved in the development, homeostasis, and survival of inflammatory cells, including macrophages, neutrophils, T lymphocytes, and B lymphocytes. Disturbance of ER homeostasis that cannot be rescued by the unfolded protein response (UPR) results in autophagy, which is largely attributed to the inactivation of the mTOR and downregulation of AKT/mTOR pathway, which is an important signaling pathway in the development of GC. Autophagy is necessary for recognition of the EBV-EBNA1 antigen by CD4+ T cells via HLA-II and EBV-mediated activation of the Toll-like receptor (TLR) and plays a role in the reactivation of the EBV lytic cycle. The EBV-BZLF1 protein, also known as Zta, creates a positive loop with autophagosomes to maintain the EBV lytic cycle. IFN, type I interferon.
